AHSG (Homo sapiens): relations recorded in PhosphoSitePlus

AHSG has its phosphorylation controlled by FAM20C [PMID 11439093, 19562805, 22673903, 23312004, 23911959, 24275569 and 5 more].
AHSG has its state changed by FAM20C [PMID 11439093, 19562805, 22582013, 22673903, 23312004, 23911959 and 8 more].